Organism: Prochlorococcus marinus (strain SARG / CCMP1375 / SS120)

Member: Phosphate acyltransferase, gene plsX (Pro_0157), UniProt Q7VE56, EC 2.3.1.274
  a fatty acyl-[ACP] + phosphate = an acyl phosphate + holo-[ACP] [RHEA:42292]
  Location: Cytoplasm
  Function: Catalyzes the reversible formation of acyl-phosphate (acyl-PO(4)) from acyl-[acyl-carrier-protein] (acyl-ACP). This enzyme utilizes acyl-ACP as fatty acyl donor, but not acyl-CoA (By similarity).
Member: Glycerol-3-phosphate acyltransferase, gene plsY (Pro_1408), UniProt Q7VAP9, EC 2.3.1.275
  an acyl phosphate + sn-glycerol 3-phosphate = a 1-acyl-sn-glycero-3-phosphate + phosphate [RHEA:34075]
  Location: Cell inner membrane; Multi-pass membrane protein
  Function: Catalyzes the transfer of an acyl group from acyl-phosphate (acyl-PO(4)) to glycerol-3-phosphate (G3P) to form lysophosphatidic acid (LPA). This enzyme utilizes acyl-phosphate as fatty acyl donor, but not acyl-CoA or acyl-ACP.
  Evidence for the pathway: by sequence model

Pathway: phospholipid metabolism (lipid metabolism) in Prochlorococcus marinus (strain SARG / CCMP1375 / SS120).
